Pathway figure: Novel pathway links telomeres to NK-cell activity
Paper: A novel pathway links telomeres to NK-cell activity. Julien Cherfils-Vicini, et al. Oncoimmunology. 2014;3:e27358. PMC3961481
Candidate Homo sapiens genes, from OCR of the figure and alias matching: TPP1, POT1, ATR, ATM, HS3ST4

Caption: Figure 1. TERF2 controls innate immunosurveillance through cell-intrinsic and cell-extrinsic pathways. Two pathways link telomeres to the activation of natural killer (NK) cells. On the one hand, telomere dysfunction triggers the DNA damage response (DDR), which promotes apoptosis or senescence, constituting a cell-intrinsic barrier against oncogenesis. This can lead to the recruitment of NK cells through a p53-dependent signaling pathway, the release of damaged-associated molecular patterns (DAMPs) or the activation of the senescence-associated secretory program (SASP). On the other hand, the binding of telomeric repeat-binding factor 2 (TERF2) to DNA regions other than telomeres results in the transactivation of heparan sulfate (glucosamine) 3-O-sulfotransferase 4 (HS3ST4). HS3ST4 actually inhibits the recruitment of NK cells. The dysfunction of TERF2, compromising both cell-intrinsic and -extrinsic barriers to carcinogenesis, exerts a positive effect on (NK cell-dependent) cancer immunosurveillance.
